Pathway: ADP-L-glycero-beta-D-manno-heptose biosynthesis
Organism: Escherichia coli O9:H4 (strain HS)

Class: Nucleotide-sugar biosynthesis

Sub-pathway: ADP-L-glycero-beta-D-manno-heptose from D-glycero-beta-D-manno-heptose 7-phosphate
Step 1 of 4: Bifunctional protein HldE, gene hldE (EcHS_A3229), UniProt A8A4K6, EC 2.7.1.167, 2.7.7.70
  D-glycero-beta-D-manno-heptose 7-phosphate + ATP = D-glycero-beta-D-manno-heptose 1,7-bisphosphate + ADP + H(+) [RHEA:27473]
  D-glycero-beta-D-manno-heptose 1-phosphate + ATP + H(+) = ADP-D-glycero-beta-D-manno-heptose + diphosphate [RHEA:27465]
  Function: Catalyzes the phosphorylation of D-glycero-D-manno-heptose 7-phosphate at the C-1 position to selectively form D-glycero-beta-D-manno-heptose-1,7-bisphosphate.
  Function: Catalyzes the ADP transfer from ATP to D-glycero-beta-D-manno-heptose 1-phosphate, yielding ADP-D-glycero-beta-D-manno-heptose.
  Evidence for the pathway: by sequence model
Step 3 of 4: Bifunctional protein HldE, gene hldE (EcHS_A3229), UniProt A8A4K6, EC 2.7.1.167, 2.7.7.70
  D-glycero-beta-D-manno-heptose 7-phosphate + ATP = D-glycero-beta-D-manno-heptose 1,7-bisphosphate + ADP + H(+) [RHEA:27473]
  D-glycero-beta-D-manno-heptose 1-phosphate + ATP + H(+) = ADP-D-glycero-beta-D-manno-heptose + diphosphate [RHEA:27465]
  Evidence for the pathway: by sequence model
Step 4 of 4: ADP-L-glycero-D-manno-heptose-6-epimerase, gene hldD (EcHS_A3830), UniProt A8A683, EC 5.1.3.20
  ADP-D-glycero-beta-D-manno-heptose = ADP-L-glycero-beta-D-manno-heptose [RHEA:17577]
  Cofactors: NADP(+)
  Evidence for the pathway: by sequence model
